Reaction: GDPmannose <-> H2O + GDP-4-dehydro-D-rhamnose (SABIO-RK)

Escherichia coli: GDP-mannose 4,6-dehydratase (EC 4.2.1.47), gmd (P0AC88). Source: Expression, purification and characterization of GDP-D-mannose 4,6-dehydratase from Escherichia coli (PMID 9257704).
  GDPmannose => GDP-4-dehydro-D-rhamnose + H2O; recombinant; pH 8, 37 °C; Km(GDPmannose) 0.000222 ± 4.4e-05 M, specific enz. activity 6.389e-07 ± 5.556e-08 mol s^-1 g^-1